Possible Homo sapiens genes, matched automatically to the figure's text: LYST, CYP11A1

Caption: Overview of the biosynthetic pathways of sterols. The four-ring sterol backbone derives from reductive polymerizations of acetate to generate squalene, which is cyclized to form lanosterol, the first sterol in the pathway. The rate-limiting enzyme of cholesterol biosynthesis is HMG-CoA reductase. The postlanosterol pathway involves roughly 20 steps, with some of the enzymes capable of acting on multiple substrates. If the carbon-24 double bond is reduced early on, the pathway procedes via lathosterol (and 7-dehydrocholesterol, not shown) to cholesterol, whereas reduction of carbon-24 only in the last step results in the generation of desmosterol as the penultimate cholesterol cholesterol precursor. Cholesterol serves as a precursor for other bioactive sterols, such as steroid hormones and oxysterols.
Paper: Synthesis and Biosynthetic Trafficking of Membrane Lipids. Tomas Blom, et al. Cold Spring Harb Perspect Biol. 2011 Aug;3(8):a004713. PMC3140686, F4
Pathway figure: Overview of the biosynthetic pathways of sterols
